Ether lipid metabolism (KEGG pathway; reactions matched in BKMS-react)

1. a plasmanylethanolamine + 2 ferrocytochrome b5 + O2 + 2 H+ = a plasmenylethanolamine + 2 ferricytochrome b5 + 2 H2O
   enzyme: plasmanylethanolamine desaturase (EC 1.14.19.77) [Homo sapiens PEDS1; Mus musculus Peds1]
   note: natural substrates, protein
   ids: KEGG R04571; MetaCyc RXN-17732; BRENDA BR40390
2. acetyl-CoA + 1-alkyl-sn-glycero-3-phosphate = CoA + 1-alkyl-2-acetyl-sn-glycero-3-phosphate
   enzyme: alkylglycerophosphate 2-O-acetyltransferase (EC 2.3.1.105)
   note: natural substrates, generic
   ids: KEGG R03455; MetaCyc 2.3.1.105-RXN; BRENDA BR43969
3. acetyl-CoA + 1-alkyl-sn-glycero-3-phosphocholine = CoA + 2-acetyl-1-alkyl-sn-glycero-3-phosphocholine
   enzyme: 1-alkylglycerophosphocholine O-acetyltransferase (EC 2.3.1.67) [Homo sapiens LPCAT1, LPCAT2; Mus musculus Lpcat1, Lpcat2]
   note: natural substrates, generic
   ids: KEGG R03437; MetaCyc 2.3.1.67-RXN; BRENDA BR44068
4. Acyl-CoA + 1-Alkyl-sn-glycero-3-phosphate <=> CoA + 2-Acyl-1-alkyl-sn-glycero-3-phosphate
   enzyme:  (EC 2.3.1)
   note: natural substrates, generic
   ids: KEGG R04361
5. acyl-CoA + 1-O-alkyl-2-acetyl-sn-glycerol = CoA + 1-O-alkyl-2-acetyl-3-acyl-sn-glycerol
   enzyme: 1-alkyl-2-acetylglycerol O-acyltransferase (EC 2.3.1.125)
   note: natural substrates, generic
   ids: KEGG R04363; MetaCyc 2.3.1.125-RXN; BRENDA BR43986
6. acyl-CoA + 1-O-(alk-1-enyl)glycero-3-phosphocholine = CoA + plasmenylcholine
   enzyme: plasmalogen synthase (EC 2.3.1.25) [Homo sapiens LPCAT1, LPCAT2; Mus musculus Lpcat1, Lpcat2]
   note: natural substrates, generic
   ids: KEGG R03109; MetaCyc PLASMALOGEN-SYNTHASE-RXN; BRENDA BR44024
7. acyl-CoA + 1-alkenylglycerophosphoethanolamine = CoA + 1-alkenyl-2-acylglycerophosphoethanolamine
   enzyme: 1-alkenylglycerophosphoethanolamine O-acyltransferase (EC 2.3.1.121) [Homo sapiens LPCAT4; Mus musculus Lpcat4]
   note: natural substrates, generic
   ids: KEGG R04413; MetaCyc 2.3.1.121-RXN; BRENDA BR43983
8. acyl-CoA + 1-alkyl-sn-glycero-3-phosphocholine = CoA + 2-acyl-1-alkyl-sn-glycero-3-phosphocholine
   enzyme: 1-acylglycerophosphocholine O-acyltransferase (EC 2.3.1.23) [Homo sapiens LPCAT4, MBOAT1, MBOAT2, LPCAT3, LPCAT1, LPCAT2, PRDX6; Mus musculus Lpcat4, Mboat1, Mboat2, Lpcat3, Lpcat1, Lpcat2, Prdx6; Saccharomyces cerevisiae S288C ALE1, SLC1; Arabidopsis thaliana LPEAT1, LPEAT2, LPCAT1, LPCAT2]; 1-alkylglycerophosphocholine O-acyltransferase (EC 2.3.1.63) [Homo sapiens LPCAT4; Mus musculus Lpcat4]
   note: natural substrates, generic
   ids: KEGG R03438; MetaCyc 2.3.1.63-RXN; BRENDA BR44064
9. 1-(1-Alkenyl)-sn-glycero-3-phosphate + Acyl-CoA <=> 2-Acyl-1-(1-alkenyl)-sn-glycero-3-phosphate + CoA
   enzyme:  (EC 2.3.1)
   note: natural substrates, generic
   ids: KEGG R07382
10. CDP-choline + 1-O-alkyl-2-acetyl-sn-glycerol = CMP + 1-O-alkyl-2-acetyl-sn-glycerol 3-phosphocholine
   enzyme: diacylglycerol cholinephosphotransferase (EC 2.7.8.2) [Homo sapiens CEPT1, CHPT1; Mus musculus Cept1, Chpt1; Saccharomyces cerevisiae S288C CPT1, EPT1; Arabidopsis thaliana AAPT1, AAPT2]
   note: natural substrates, generic
   ids: KEGG R04321; BRENDA BS398829
11. ATP + 1-O-alkyl-sn-glycerol = ADP + 1-O-alkyl-sn-glycerol 3-phosphate
   enzyme: alkylglycerol kinase (EC 2.7.1.93) [Homo sapiens DGKA, DGKQ, DGKZ; Mus musculus Dgka, Dgkq, Dgkz]
   note: natural substrates, generic
   ids: KEGG R04126; MetaCyc ALKYLGLYCEROL-KINASE-RXN; BRENDA BR47817,BS358012
12. CDP-choline + 1-alkenyl-2-acylglycerol = CMP + plasmenylcholine
   enzyme: 1-alkenyl-2-acylglycerol choline phosphotransferase (EC 2.7.8.22) [Homo sapiens CEPT1; Mus musculus Cept1]
   note: natural substrates, generic
   ids: KEGG R03110; MetaCyc 2.7.8.22-RXN; BRENDA BR47909
13. 1-Alkyl-2-acylglycerol + CDP-choline <=> 1-Radyl-2-acyl-sn-glycero-3-phosphocholine + CMP
   enzyme: diacylglycerol cholinephosphotransferase (EC 2.7.8.2) [Homo sapiens CEPT1, CHPT1; Mus musculus Cept1, Chpt1; Saccharomyces cerevisiae S288C CPT1, EPT1; Arabidopsis thaliana AAPT1, AAPT2]
   note: natural substrates, generic
   ids: KEGG R07389; MetaCyc RXN-17733
14. alkyldihydroxyacetone phosphate + NADPH + H+ = 1-alkyl-sn-glycerol 3-phosphate + NADP+
   enzyme: acylglycerone-phosphate reductase (EC 1.1.1.101) [Homo sapiens DHRS7B; Mus musculus Dhrs7b; Saccharomyces cerevisiae S288C AYR1]
   note: natural substrates, generic
   ids: KEGG R04360; MetaCyc RXN-17728; BRENDA BS186952
15. 1-alkyl-2-acetyl-sn-glycero-3-phosphocholine + H2O = 1-alkyl-sn-glycero-3-phosphocholine + acetate
   enzyme: 1-alkyl-2-acetylglycerophosphocholine esterase (EC 3.1.1.47) [Homo sapiens LCAT, ASPG, PAFAH1B2, PAFAH1B3, PAFAH2, PLA2G7; Mus musculus Lcat, Aspg, Pafah1b2, Pafah1b3, Pafah2, Pla2g7]
   note: natural substrates
   ids: KEGG R04452; MetaCyc 3.1.1.47-RXN; SABIO-RK 4137; BRENDA BR10665,BS398996
16. 1-(1-alkenyl)-sn-glycero-3-phosphocholine + H2O = an aldehyde + sn-glycero-3-phosphocholine
   enzyme: lysoplasmalogenase (EC 3.3.2.2) [Homo sapiens TMEM86A, TMEM86B; Mus musculus Tmem86a, Tmem86b]
   note: natural substrates
   ids: KEGG R02745; SABIO-RK 2628; BRENDA BR16047
17. 1-acylglycerone 3-phosphate + long-chain alcohol = alkylglycerone 3-phosphate + long-chain acid anion + H+
   enzyme: alkylglycerone-phosphate synthase (EC 2.5.1.26) [Homo sapiens AGPS; Mus musculus Agps]
   note: natural substrates
   ids: KEGG R04311; BRENDA BS323265
18. O-1-Alk-1-enyl-2-acyl-sn-glycero-3-phosphoethanolamine + H2O <=> 1-Alkenyl-2-acylglycerol + Ethanolamine phosphate
   enzyme: phospholipase C (EC 3.1.4.3) [Homo sapiens SMPD1, PHOSPHO1, SGMS1, SGMS2; Mus musculus Smpd1, Phospho1, Sgms1, Sgms2; Arabidopsis thaliana NPC4, NPC5]
   note: natural substrates, generic
   ids: KEGG R07381; MetaCyc RXN-17734
19. O-1-Alk-1-enyl-2-acyl-sn-glycero-3-phosphoethanolamine + H2O <=> 1-(1-Alkenyl)-sn-glycero-3-phosphoethanolamine + Carboxylate
   enzyme: phospholipase A2 (EC 3.1.1.4) [Homo sapiens ABHD3, PLA2G1B, PLA2G4A, PLA2G4B, PLA2G4C, PLA2G4D, PLA2G4E, PLA2G4F, PLA2G3, PLA2G5, PLA2G2A, PLA2G2D; Mus musculus Abhd3, Pla2g1b, Pla2g4a, Pla2g4b, Pla2g4c, Pla2g4d, Pla2g4e, Pla2g4f, Pla2g3, Pla2g5, Pla2g2a, Pla2g2c; Saccharomyces cerevisiae S288C LPL1; Escherichia coli K-12 pldA; Arabidopsis thaliana PLA2-ALPHA, PLA2-BETA, PLA2-GAMMA, PLA2-DELTA]
   note: natural substrates, generic
   ids: KEGG R07379
20. O-1-Alk-1-enyl-2-acyl-sn-glycero-3-phosphoethanolamine + CMP <=> 1-Alkenyl-2-acylglycerol + CDP-ethanolamine
   enzyme: ethanolaminephosphotransferase (EC 2.7.8.1) [Homo sapiens CEPT1, SELENOI; Mus musculus Cept1, Selenoi; Saccharomyces cerevisiae S288C EPT1; Arabidopsis thaliana AAPT1, AAPT2]
   note: natural substrates, generic
   ids: KEGG R07384
21. O-1-Alk-1-enyl-2-acyl-sn-glycero-3-phosphoethanolamine + H2O <=> 2-Acyl-1-(1-alkenyl)-sn-glycero-3-phosphate + Ethanolamine
   enzyme: phospholipase D (EC 3.1.4.4) [Homo sapiens ENPP2, PLD1, PLD2; Mus musculus Enpp2, Pld1, Pld2; Saccharomyces cerevisiae S288C SPO14; Arabidopsis thaliana PLDALPHA1, PLDALPHA2, PLDALPHA3, PLDALPHA4, PLDBETA1, PLDBETA2, PLDDELTA, PLDGAMMA1, PLDGAMMA2, PLDGAMMA3, PLDZETA1, PLPZETA2]
   note: natural substrates, generic
   ids: KEGG R07385
22. O-1-Alk-1-enyl-2-acyl-sn-glycero-3-phosphoethanolamine + Choline <=> Plasmenylcholine + Ethanolamine
   enzyme:  (EC 2.6)
   note: natural substrates, generic
   ids: KEGG R07386
23. 1-alkyl-2-acetyl-sn-glycero-3-phosphate + H2O = 1-alkyl-2-acetyl-sn-glycerol + phosphate
   enzyme: alkylacetylglycerophosphatase (EC 3.1.3.59)
   note: natural substrates, generic
   ids: KEGG R03454; MetaCyc ALKYLACETYLGLYCEROPHOSPHATASE-RXN; BRENDA BR48161
24. 2-Acyl-1-alkyl-sn-glycero-3-phosphate + H2O <=> 1-Alkyl-2-acylglycerol + Orthophosphate
   enzyme: phosphatidate phosphatase (EC 3.1.3.4) [Homo sapiens LPIN1, LPIN2, LPIN3, PLPP1, PLPP2, PLPP3, PLPP4, PLPP5; Mus musculus Lpin1, Lpin2, Lpin3, Plpp1, Plpp2, Plpp3, Plpp4, Plpp5; Saccharomyces cerevisiae S288C APP1, DPP1, LPP1, PAH1; Escherichia coli K-12 pgpB; Arabidopsis thaliana PAH1, PAH2]
   note: natural substrates, generic
   ids: KEGG R04162
25. 2-Acyl-1-(1-alkenyl)-sn-glycero-3-phosphate + H2O <=> 1-Alkenyl-2-acylglycerol + Orthophosphate
   enzyme:  (EC 3.1.3)
   note: natural substrates, generic
   ids: KEGG R07383
26. 1-Radyl-2-acyl-sn-glycero-3-phosphocholine + H2O <=> 1-Organyl-2-lyso-sn-glycero-3-phosphocholine + Carboxylate
   enzyme: phospholipase A2 (EC 3.1.1.4) [Homo sapiens ABHD3, PLA2G1B, PLA2G4A, PLA2G4B, PLA2G4C, PLA2G4D, PLA2G4E, PLA2G4F, PLA2G3, PLA2G5, PLA2G2A, PLA2G2D; Mus musculus Abhd3, Pla2g1b, Pla2g4a, Pla2g4b, Pla2g4c, Pla2g4d, Pla2g4e, Pla2g4f, Pla2g3, Pla2g5, Pla2g2a, Pla2g2c; Saccharomyces cerevisiae S288C LPL1; Escherichia coli K-12 pldA; Arabidopsis thaliana PLA2-ALPHA, PLA2-BETA, PLA2-GAMMA, PLA2-DELTA]
   note: natural substrates, generic
   ids: KEGG R07387
27. 1-(1-alkenyl)-sn-glycero-3-phosphoethanolamine + H2O = an aldehyde + sn-glycero-3-phosphoethanolamine
   enzyme: lysoplasmalogenase (EC 3.3.2.2) [Homo sapiens TMEM86A, TMEM86B; Mus musculus Tmem86a, Tmem86b]
   note: natural substrates
   ids: KEGG R03415; SABIO-RK 3214; BRENDA BR51896
28. 1-(1-Alkenyl)-sn-glycero-3-phosphoethanolamine + H2O <=> 1-(1-Alkenyl)-sn-glycerol + Ethanolamine phosphate
   enzyme:  (EC 3.1.4)
   note: natural substrates
   ids: KEGG R07380
29. 1-(1-Alkenyl)-sn-glycero-3-phosphoethanolamine + H2O <=> 1-(1-Alkenyl)-sn-glycero-3-phosphate + Ethanolamine
   enzyme: alkylglycerophosphoethanolamine phosphodiesterase (EC 3.1.4.39) [Homo sapiens ENPP2; Mus musculus Enpp2]
   note: natural substrates
   ids: KEGG R07388
30. CDP-ethanolamine + 1-Alkyl-2-acylglycerol <=> CMP + 1-Alkyl-2-acylglycerophosphoethanolamine
   enzyme: ethanolaminephosphotransferase (EC 2.7.8.1) [Homo sapiens CEPT1, SELENOI; Mus musculus Cept1, Selenoi; Saccharomyces cerevisiae S288C EPT1; Arabidopsis thaliana AAPT1, AAPT2]
   note: natural substrates, generic
   ids: KEGG R06364; MetaCyc RXN-17731
Gene names in square brackets are Swiss-Prot proteins with that EC number.